Reaction: Cyanide + 3,5-Dichlorobenzaldehyde <-> (2S)-Hydroxy-(3,5-dichlorophenyl)acetonitrile (SABIO-RK)

Baliospermum montanum: (S)-hydroxynitrile lyase (EC 4.1.2.47), bmhnl (D1MX73). Source: S-selective hydroxynitrile lyase from a plant Baliospermum montanum: molecular characterization of recombinant enzyme (PMID 21352863).
  3,5-Dichlorobenzaldehyde + Cyanide => (2S)-Hydroxy-(3,5-dichlorophenyl)acetonitrile; tissue leaf; rate law Michaelis-Menten; recombinant; pH 4, 25 °C; Km(3,5-Dichlorobenzaldehyde) 0.0194 M, kcat/Km(3,5-Dichlorobenzaldehyde) 140 M^-1 s^-1, Vmax 9.5e-05 mol s^-1 g^-1, kcat 2.8 s^-1